acetylglutamate kinase (Acetylglutamate kinase, chloroplastic, NAGK, UniProt Q9SCL7)

Organism: Arabidopsis thaliana
EC: 2.7.2.8
Copies in the complex: 2

Function
Involved in the arginine biosynthetic pathway via the intermediate compound ornithine.

Reactions catalysed
N-Acetyl-L-glutamic acid + Adenosine triphosphate => Adenosine diphosphate + N-Acetyl-L-glutamyl 5-phosphate